Organism: Homo sapiens

Regulation collected from pathway and interaction resources:
- PRKCD (Protein kinase C delta type) activates [this gene product] [PhosphoSite, REACH, SIGNOR, Sparser, iPTMnet; PMID 22659163]
- AR (Androgen receptor) regulates transcription of [this gene product] [HTRIdb; PMID 20610535]
- Phosphorylation at Ser504 by PRKCD [PhosphoSite, REACH, SIGNOR, Sparser; PMID 22659163]
- Binding partners, no direction known: ENOX1 [HPRD, SPIKE; PMID 16189514]; MAGEA11 [HPRD, SPIKE; PMID 16189514]

Intercellular roles and location: ecm, extracellular, intracellular, plasma membrane, secreted, transmembrane

Target: ENOX2
Identifier: Q16206
Protein name: Ecto-NOX disulfide-thiol exchanger 2